RAP2CP1 (Homo sapiens): relations recorded in Comparative Toxicogenomics Database

RAP2CP1 is affected by S-(1,2-dichlorovinyl)-L-cysteine [PMID 35811015]; lipopolysaccharide [PMID 35811015].